MNXR179047: TRANS-RXNAVI-27988.ce.brachyexp.DGMP_DGMP

Reaction: PMF (MNXM01) [side 1] + dGMP (MNXM736654) [side 1] = PMF (MNXM01) [side 2] + dGMP (MNXM736654) [side 2]
Mass and charge balanced. Transport between compartments.
Compounds:
- PMF (MNXM01; mnx:PMF), H, charge 1, SMILES [H+]
- dGMP (MNXM736654; chebi:57673), C10H12N5O7P, charge -2, SMILES NC1=NC2=C(N=CN2[C@H]2C[C@H](O)[C@@H](COP(=O)([O-])[O-])O2)C(=O)N1

The same reaction in each source database:
- ModelSEED rxn29862 (TRANS-RXNAVI-27988.ce.brachyexp.DGMP_DGMP): H+ [outside] + dGMP [outside] = H+ [inside] + dGMP [inside]
